Acrylamide
Drosophila melanogaster, Comparative Toxicogenomics Database, MeSH D020106

Acrylamide results in increased activity of protein:
- Ace, Cat, GSR (PMID 22841601)

Acrylamide results in increased expression of protein:
- Ace (PMID 24231732)

Acrylamide results in decreased expression of protein:
- Cat (PMID 24231732)

Interactions in context:
- Curcumin inhibits the reaction [Acrylamide results in increased expression of ACHE protein] (PMID 24231732)
- geraniol inhibits the reaction [Acrylamide results in increased expression of ACHE protein] (PMID 24231732)
- Curcumin inhibits the reaction [Acrylamide results in decreased expression of CAT protein] (PMID 24231732)
- geraniol inhibits the reaction [Acrylamide results in decreased expression of CAT protein] (PMID 24231732)

Effects on cell and tissue processes:
- Acrylamide results in decreased cell redox homeostasis, in Head (PMID 24231732)
- Acrylamide results in decreased cell redox homeostasis, in Torso (PMID 24231732)
- [Acrylamide results in decreased cell redox homeostasis] which results in decreased abundance of Sulfhydryl Compounds, in Head (PMID 24231732)
- [Acrylamide results in decreased cell redox homeostasis] which results in decreased abundance of Sulfhydryl Compounds, in Torso (PMID 24231732)
- Curcumin inhibits the reaction [Acrylamide results in decreased cell redox homeostasis], in Head (PMID 24231732)
- Curcumin inhibits the reaction [Acrylamide results in decreased cell redox homeostasis], in Torso (PMID 24231732)
- Curcumin inhibits the reaction [[Acrylamide results in decreased cell redox homeostasis] which results in decreased abundance of Sulfhydryl Compounds], in Head (PMID 24231732)
- Curcumin inhibits the reaction [[Acrylamide results in decreased cell redox homeostasis] which results in decreased abundance of Sulfhydryl Compounds], in Torso (PMID 24231732)
- geraniol inhibits the reaction [Acrylamide results in decreased cell redox homeostasis], in Head (PMID 24231732)
- geraniol inhibits the reaction [Acrylamide results in decreased cell redox homeostasis], in Torso (PMID 24231732)
- geraniol inhibits the reaction [[Acrylamide results in decreased cell redox homeostasis] which results in decreased abundance of Sulfhydryl Compounds], in Head (PMID 24231732)
- geraniol inhibits the reaction [[Acrylamide results in decreased cell redox homeostasis] which results in decreased abundance of Sulfhydryl Compounds], in Torso (PMID 24231732)
- Acrylamide results in increased dopamine metabolic process, in Head (PMID 24231732)
- Acrylamide results in increased dopamine metabolic process, in Torso (PMID 24231732)
- [Acrylamide results in increased dopamine metabolic process] which results in decreased abundance of Dopamine, in Head (PMID 24231732)
- [Acrylamide results in increased dopamine metabolic process] which results in decreased abundance of Dopamine, in Torso (PMID 24231732)
- Curcumin inhibits the reaction [Acrylamide results in increased dopamine metabolic process], in Head (PMID 24231732)
- Curcumin inhibits the reaction [Acrylamide results in increased dopamine metabolic process], in Torso (PMID 24231732)
- Curcumin inhibits the reaction [[Acrylamide results in increased dopamine metabolic process] which results in decreased abundance of Dopamine], in Head (PMID 24231732)
- Curcumin inhibits the reaction [[Acrylamide results in increased dopamine metabolic process] which results in decreased abundance of Dopamine], in Torso (PMID 24231732)
- geraniol inhibits the reaction [Acrylamide results in increased dopamine metabolic process], in Head (PMID 24231732)
- geraniol inhibits the reaction [Acrylamide results in increased dopamine metabolic process], in Torso (PMID 24231732)
- geraniol inhibits the reaction [[Acrylamide results in increased dopamine metabolic process] which results in decreased abundance of Dopamine], in Head (PMID 24231732)
- geraniol inhibits the reaction [[Acrylamide results in increased dopamine metabolic process] which results in decreased abundance of Dopamine], in Torso (PMID 24231732)
- Acrylamide results in increased glutathione metabolic process, in Head (PMID 24231732)
- Acrylamide results in increased glutathione metabolic process, in Torso (PMID 24231732)
- [Acrylamide results in increased glutathione metabolic process] which results in decreased abundance of Glutathione, in Head (PMID 24231732)
- [Acrylamide results in increased glutathione metabolic process] which results in decreased abundance of Glutathione, in Torso (PMID 24231732)
- Curcumin inhibits the reaction [Acrylamide results in increased glutathione metabolic process], in Head (PMID 24231732)
- Curcumin inhibits the reaction [Acrylamide results in increased glutathione metabolic process], in Torso (PMID 24231732)
- Curcumin inhibits the reaction [[Acrylamide results in increased glutathione metabolic process] which results in decreased abundance of Glutathione], in Head (PMID 24231732)
- Curcumin inhibits the reaction [[Acrylamide results in increased glutathione metabolic process] which results in decreased abundance of Glutathione], in Torso (PMID 24231732)
- geraniol inhibits the reaction [Acrylamide results in increased glutathione metabolic process], in Head (PMID 24231732)
- geraniol inhibits the reaction [Acrylamide results in increased glutathione metabolic process], in Torso (PMID 24231732)
- geraniol inhibits the reaction [[Acrylamide results in increased glutathione metabolic process] which results in decreased abundance of Glutathione], in Head (PMID 24231732)
- geraniol inhibits the reaction [[Acrylamide results in increased glutathione metabolic process] which results in decreased abundance of Glutathione], in Torso (PMID 24231732)
- [Acrylamide results in increased positive regulation of transferase activity] which results in increased glutathione transferase activity, in Head (PMID 24231732)
- [Acrylamide results in increased positive regulation of transferase activity] which results in increased glutathione transferase activity, in Torso (PMID 24231732)
- Curcumin promotes the reaction [[Acrylamide results in increased positive regulation of transferase activity] which results in increased glutathione transferase activity], in Head (PMID 24231732)
- Curcumin promotes the reaction [[Acrylamide results in increased positive regulation of transferase activity] which results in increased glutathione transferase activity], in Torso (PMID 24231732)
- geraniol promotes the reaction [[Acrylamide results in increased positive regulation of transferase activity] which results in increased glutathione transferase activity], in Head (PMID 24231732)
- geraniol promotes the reaction [[Acrylamide results in increased positive regulation of transferase activity] which results in increased glutathione transferase activity], in Torso (PMID 24231732)
- Acrylamide results in decreased negative gravitaxis (PMID 24231732)
- Curcumin inhibits the reaction [Acrylamide results in decreased negative gravitaxis] (PMID 24231732)
- geraniol inhibits the reaction [Acrylamide results in decreased negative gravitaxis] (PMID 24231732)
- Acrylamide results in increased negative regulation of ATP citrate synthase activity, in Head (PMID 24231732)
- Acrylamide results in increased negative regulation of ATP citrate synthase activity, in Torso (PMID 24231732)
- Curcumin inhibits the reaction [Acrylamide results in increased negative regulation of ATP citrate synthase activity], in Head (PMID 24231732)
- Curcumin inhibits the reaction [Acrylamide results in increased negative regulation of ATP citrate synthase activity], in Torso (PMID 24231732)
- geraniol inhibits the reaction [Acrylamide results in increased negative regulation of ATP citrate synthase activity], in Head (PMID 24231732)
- geraniol inhibits the reaction [Acrylamide results in increased negative regulation of ATP citrate synthase activity], in Torso (PMID 24231732)
- Acrylamide results in increased negative regulation of oxidoreductase activity, in Head (PMID 24231732)
- Acrylamide results in increased negative regulation of oxidoreductase activity, in Torso (PMID 24231732)
- [Acrylamide results in increased negative regulation of oxidoreductase activity] which results in decreased oxidoreductase activity, acting on NAD(P)H, in Head (PMID 24231732)
- [Acrylamide results in increased negative regulation of oxidoreductase activity] which results in decreased oxidoreductase activity, acting on NAD(P)H, in Torso (PMID 24231732)
- [[Acrylamide results in increased negative regulation of oxidoreductase activity] which results in decreased oxidoreductase activity, acting on NAD(P)H] which results in decreased thioredoxin-disulfide reductase activity, in Head (PMID 24231732)
- [[Acrylamide results in increased negative regulation of oxidoreductase activity] which results in decreased oxidoreductase activity, acting on NAD(P)H] which results in decreased thioredoxin-disulfide reductase activity, in Torso (PMID 24231732)
- Curcumin inhibits the reaction [Acrylamide results in increased negative regulation of oxidoreductase activity], in Head (PMID 24231732)
- Curcumin inhibits the reaction [Acrylamide results in increased negative regulation of oxidoreductase activity], in Torso (PMID 24231732)
- Curcumin inhibits the reaction [[Acrylamide results in increased negative regulation of oxidoreductase activity] which results in decreased oxidoreductase activity, acting on NAD(P)H], in Head (PMID 24231732)
- Curcumin inhibits the reaction [[Acrylamide results in increased negative regulation of oxidoreductase activity] which results in decreased oxidoreductase activity, acting on NAD(P)H], in Torso (PMID 24231732)
- Curcumin inhibits the reaction [[[Acrylamide results in increased negative regulation of oxidoreductase activity] which results in decreased oxidoreductase activity, acting on NAD(P)H] which results in decreased thioredoxin-disulfide reductase activity], in Head (PMID 24231732)
- Curcumin inhibits the reaction [[[Acrylamide results in increased negative regulation of oxidoreductase activity] which results in decreased oxidoreductase activity, acting on NAD(P)H] which results in decreased thioredoxin-disulfide reductase activity], in Torso (PMID 24231732)
- geraniol inhibits the reaction [Acrylamide results in increased negative regulation of oxidoreductase activity], in Head (PMID 24231732)
- geraniol inhibits the reaction [Acrylamide results in increased negative regulation of oxidoreductase activity], in Torso (PMID 24231732)
- geraniol inhibits the reaction [[Acrylamide results in increased negative regulation of oxidoreductase activity] which results in decreased oxidoreductase activity, acting on NAD(P)H], in Head (PMID 24231732)
- geraniol inhibits the reaction [[Acrylamide results in increased negative regulation of oxidoreductase activity] which results in decreased oxidoreductase activity, acting on NAD(P)H], in Torso (PMID 24231732)
- geraniol inhibits the reaction [[[Acrylamide results in increased negative regulation of oxidoreductase activity] which results in decreased oxidoreductase activity, acting on NAD(P)H] which results in decreased thioredoxin-disulfide reductase activity], in Head (PMID 24231732)
- geraniol inhibits the reaction [[[Acrylamide results in increased negative regulation of oxidoreductase activity] which results in decreased oxidoreductase activity, acting on NAD(P)H] which results in decreased thioredoxin-disulfide reductase activity], in Torso (PMID 24231732)
- Acrylamide results in increased negative regulation of succinate dehydrogenase activity, in Head (PMID 24231732)
- Acrylamide results in increased negative regulation of succinate dehydrogenase activity, in Torso (PMID 24231732)
- Curcumin inhibits the reaction [Acrylamide results in increased negative regulation of succinate dehydrogenase activity], in Head (PMID 24231732)
- Curcumin inhibits the reaction [Acrylamide results in increased negative regulation of succinate dehydrogenase activity], in Torso (PMID 24231732)
- geraniol inhibits the reaction [Acrylamide results in increased negative regulation of succinate dehydrogenase activity], in Head (PMID 24231732)
- geraniol inhibits the reaction [Acrylamide results in increased negative regulation of succinate dehydrogenase activity], in Torso (PMID 24231732)
- Acrylamide results in increased negative regulation of superoxide dismutase activity, in Torso (PMID 24231732)
- Curcumin inhibits the reaction [Acrylamide results in increased negative regulation of superoxide dismutase activity], in Torso (PMID 24231732)
- geraniol inhibits the reaction [Acrylamide results in increased negative regulation of superoxide dismutase activity], in Torso (PMID 24231732)
- Acrylamide results in increased positive regulation of reactive oxygen species biosynthetic process, in Head (PMID 24231732)
- Acrylamide results in increased positive regulation of reactive oxygen species biosynthetic process, in Torso (PMID 24231732)
- [Acrylamide results in increased positive regulation of reactive oxygen species biosynthetic process] which results in increased abundance of Peroxides, in Head (PMID 24231732)
- [Acrylamide results in increased positive regulation of reactive oxygen species biosynthetic process] which results in increased abundance of Peroxides, in Torso (PMID 24231732)
- Curcumin inhibits the reaction [Acrylamide results in increased positive regulation of reactive oxygen species biosynthetic process], in Head (PMID 24231732)
- Curcumin inhibits the reaction [Acrylamide results in increased positive regulation of reactive oxygen species biosynthetic process], in Torso (PMID 24231732)
- Curcumin inhibits the reaction [[Acrylamide results in increased positive regulation of reactive oxygen species biosynthetic process] which results in increased abundance of Peroxides], in Head (PMID 24231732)
- Curcumin inhibits the reaction [[Acrylamide results in increased positive regulation of reactive oxygen species biosynthetic process] which results in increased abundance of Peroxides], in Torso (PMID 24231732)
- geraniol inhibits the reaction [Acrylamide results in increased positive regulation of reactive oxygen species biosynthetic process], in Head (PMID 24231732)
- geraniol inhibits the reaction [Acrylamide results in increased positive regulation of reactive oxygen species biosynthetic process], in Torso (PMID 24231732)
- geraniol inhibits the reaction [[Acrylamide results in increased positive regulation of reactive oxygen species biosynthetic process] which results in increased abundance of Peroxides], in Head (PMID 24231732)
- geraniol inhibits the reaction [[Acrylamide results in increased positive regulation of reactive oxygen species biosynthetic process] which results in increased abundance of Peroxides], in Torso (PMID 24231732)
- Acrylamide results in increased positive regulation of transferase activity, in Head (PMID 24231732)
- Acrylamide results in increased positive regulation of transferase activity, in Torso (PMID 24231732)
- Curcumin promotes the reaction [Acrylamide results in increased positive regulation of transferase activity], in Head (PMID 24231732)
- Curcumin promotes the reaction [Acrylamide results in increased positive regulation of transferase activity], in Torso (PMID 24231732)
- geraniol promotes the reaction [Acrylamide results in increased positive regulation of transferase activity], in Head (PMID 24231732)
- geraniol promotes the reaction [Acrylamide results in increased positive regulation of transferase activity], in Torso (PMID 24231732)
